5,6-epoxy-3-hydroxy-12'-apo-beta-caroten-12'-al (cpd24748) in ModelSEED biochemistry

formula C27H36O3, charge 0, mass 408.0; SMILES CC(=C/C=C/C(C)=C/C=C/C=C(C)/C=C/C=O)/C=C/C12OC1(C)CC(O)CC2(C)C; InChIKey QZOYIQGWDBXSHB-XLGKAWHDSA-N

MetaCyc CPD-7197

Formed in:
- O2 + 9-cis-Violaxanthin => 5,6-epoxy-3-hydroxy-12'-apo-beta-caroten-12'-al + 5,6-epoxy-3-hydroxy-9-apo-beta-caroten-9-one (rxn24500, EC 1.14.99.-)
- O2 + 9'-cis-Neoxanthin => 5,6-epoxy-3-hydroxy-12'-apo-beta-caroten-12'-al + (3S,5R,6R)-3,5-dihydroxy-6,7-didehydro-5,6-dihydro-9-apo-beta-caroten-9-one (rxn24502, EC 1.14.99.-)
Consumed in:
- O2 + 5,6-epoxy-3-hydroxy-12'-apo-beta-caroten-12'-al => 4,9-dimethyldodeca-2,4,6,8,10-pentaene-1,12-dial + 5,6-epoxy-3-hydroxy-9-apo-beta-caroten-9-one (rxn24501, EC 1.14.99.-)